Pathway: myo-inositol biosynthesis
Organism: Dictyostelium discoideum (Social amoeba)

Class: Polyol metabolism

Sub-pathway: myo-inositol from D-glucose 6-phosphate
Step 1 of 2: Inositol-3-phosphate synthase, gene ino1, UniProt Q54N49, EC 5.5.1.4
  D-glucose 6-phosphate = 1D-myo-inositol 3-phosphate [RHEA:10716]
  Cofactors: NAD(+)
  Location: Cytoplasm
Step 2 of 2: Inositol monophosphatase, gene impa1, UniProt Q54U72, EC 3.1.3.25, 3.1.3.94
  a myo-inositol phosphate + H2O = myo-inositol + phosphate [RHEA:24056]
  alpha-D-galactose 1-phosphate + H2O = D-galactose + phosphate [RHEA:29315]
  Cofactors: Mg(2+)
  Regulation: Inhibited by Li(+), Ca(2+) and Mn(2+), but also by Mg(2+) at concentrations above 3 mM.
  Location: Cytoplasm
